RHEA:86819: adenosine 5'-phosphosulfate + ATP = P(1),P(4)-bis(5'-adenosyl) tetraphosphate + sulfate

Left side:
- adenosine 5'-phosphosulfate [5'-adenylyl sulfate(2−)]: CHEBI:58243; formula C10H12N5O10PS, charge -2; SMILES Nc1ncnc2c1ncn2[C@@H]1O[C@H](COP(=O)([O-])OS(=O)(=O)[O-])[C@@H](O)[C@H]1O
- ATP [ATP(4−)]: CHEBI:30616; formula C10H12N5O13P3, charge -4; SMILES Nc1ncnc2c1ncn2[C@@H]1O[C@H](COP(=O)([O-])OP(=O)([O-])OP(=O)([O-])[O-])[C@@H](O)[C@H]1O
Right side:
- P(1),P(4)-bis(5'-adenosyl) tetraphosphate [P1,P4-bis(5'-adenosyl) tetraphosphate(4−)]: CHEBI:58141; formula C20H24N10O19P4, charge -4; SMILES Nc1ncnc2c1ncn2[C@@H]1O[C@H](COP(=O)([O-])OP(=O)([O-])OP(=O)([O-])OP(=O)([O-])OC[C@H]2O[C@@H](n3cnc4c(N)ncnc43)[C@H](O)[C@@H]2O)[C@@H](O)[C@H]1O
- sulfate: CHEBI:16189; formula O4S, charge -2; SMILES O=S(=O)([O-])[O-]
Reaction SMILES (left to right): NC1=NC=NC2=C1N=CN2[C@@H]1O[C@H](COP(=O)([O-])OS(=O)(=O)[O-])[C@@H](O)[C@H]1O.NC1=NC=NC2=C1N=CN2[C@@H]1O[C@H](COP(=O)([O-])OP(=O)([O-])OP(=O)([O-])[O-])[C@@H](O)[C@H]1O>>NC1=NC=NC2=C1N=CN2[C@@H]1O[C@H](COP(=O)([O-])OP(=O)([O-])OP(=O)([O-])OP(=O)([O-])OC[C@H]2O[C@@H](N3C=NC4=C3N=CN=C4N)[C@H](O)[C@@H]2O)[C@@H](O)[C@H]1O.O=S(=O)([O-])[O-]
Status: approved, chemically balanced.
Cross-references: KEGG R01618

Literature: PMID:2840953
